Uncharacterized membrane protein YahN (yahN, b0328, UniProt P75693)

Organism: Escherichia coli K-12 MG1655
General function: amino acid transport

Gene Ontology
Function: amino acid transport; integral component of membrane; plasma membrane